Organism: Enterococcus faecalis (strain ATCC 700802 / V583)

Sub-pathway: D-glyceraldehyde 3-phosphate and glycerone phosphate from D-tagatose 6-phosphate
Step 1 of 2: Tagatose-6-phosphate kinase, gene lacC (EF_1806), UniProt Q833W9, EC 2.7.1.144
  D-tagatofuranose 6-phosphate + ATP = D-tagatofuranose 1,6-bisphosphate + ADP + H(+) [RHEA:12420]
  Evidence for the pathway: by sequence model
Step 2 of 2: Tagatose 1,6-diphosphate aldolase 1, gene lacD1 (EF_0696), UniProt Q837X9, EC 4.1.2.40
  D-tagatofuranose 1,6-bisphosphate = D-glyceraldehyde 3-phosphate + dihydroxyacetone phosphate [RHEA:22948]
Step 2 of 2: Tagatose 1,6-diphosphate aldolase 2, gene lacD2 (EF_1807), UniProt Q833W8, EC 4.1.2.40
  D-tagatofuranose 1,6-bisphosphate = D-glyceraldehyde 3-phosphate + dihydroxyacetone phosphate [RHEA:22948]

Pathway: D-tagatose 6-phosphate degradation (carbohydrate metabolism) in Enterococcus faecalis (strain ATCC 700802 / V583).
